# PGE2 (made or released through Ptges)
Organism: Mus musculus

Receptors in cell-cell communication lists:
Ptger1 (Prostaglandin E2 receptor EP1 subtype): listed by CellChatDB v2; Prostaglandin signalling; non-protein signaling; PMID 34949672, 21508345
Ptger2 (Prostaglandin E2 receptor EP2 subtype): listed by CellChatDB v2; Prostaglandin signalling; non-protein signaling; PMID 34949672, 21508345
Ptger3 (Prostaglandin E2 receptor EP3 subtype): listed by CellChatDB v2; Prostaglandin signalling; non-protein signaling; PMID 34949672, 21508345
Ptger4 (Prostaglandin E2 receptor EP4 subtype): listed by CellChatDB v2; Prostaglandin signalling; non-protein signaling; PMID 34949672, 21508345